MNXR130694: tyrosinase

Reaction: alpha-methyl-L-tyrosine + O2 = alpha-methyl-L-dopa + H2O
Not balanced or not checked.
Compounds:
- alpha-methyl-L-tyrosine (MNXM1108197; chebi:6912), C10H13NO3, charge 0, SMILES C[C@](N)(CC1=CC=C(O)C=C1)C(=O)O
- O2 (MNXM735438; chebi:15379), O2, charge 0, SMILES O=O
- alpha-methyl-L-dopa (MNXM729478; chebi:61058), C10H13NO4, charge 0, SMILES C[C@](N)(CC1=CC=C(O)C(O)=C1)C(=O)O
- H2O (WATER; mnx:WATER), H2O, charge 0, SMILES [H]O[H]
EC numbers: 1.14.18.1 (tyrosinase)

The same reaction in each source database:
- SABIO-RK 11666: O2 + L-alpha-Methyltyrosine = H2O + L-alpha-Methyldopa
